Organism: Homo sapiens
Type: enzyme
Location: Cytoplasm; cytosol
General function: Involved in Mo-molybdopterin cofactor biosynthetic process
Specific function: Acts as a sulfur carrier required for molybdopterin biosynthesis. Component of the molybdopterin synthase complex that catalyzes the conversion of precursor Z into molybdopterin by mediating the incorporation of 2 sulfur atoms into precursor Z to generate a dithiolene group. In the complex, serves as sulfur donor by being thiocarboxylated (-COSH) at its C-terminus by MOCS3. After interaction with MOCS2B, the sulfur is then transferred to precursor Z to form molybdopterin.
Domains: ThiS (PF02597)

Reactions
reaction R09395 (experimental data)

Associated metabolites
Cyclic pyranopterin monophosphate

Pathways
Folate biosynthesis (map00790); molybdopterin biosynthesis; Sulfur relay system (map04122)

Gene Ontology
Biological process: water-soluble vitamin metabolic process; Mo-molybdopterin cofactor biosynthetic process
Cellular component: molybdopterin synthase complex; cytosol
Molecular function: nucleotide binding
Process: cofactor metabolic process; sulfur metabolic process; cellular metabolic process; mo-molybdopterin cofactor biosynthetic process; metabolic process; coenzyme metabolic process; coenzyme biosynthetic process

References
PMID 10053003, PMID 9889283, PMID 12732628, PMID 15073332, PMID 15910006, PMID 17459099, PMID 18491921, PMID 10053004, PMID 11746050, PMID 16021469, PMID 16737835

Protein: Molybdopterin synthase sulfur carrier subunit (gene MOCS2, UniProt O96033, HMDBP02015, locus 5q11); also called MOCO1-A, MOCS2A, Molybdenum cofactor synthesis protein 2 small subunit, Molybdenum cofactor synthesis protein 2A, Molybdopterin-synthase small subunit, Sulfur carrier protein MOCS2A